LINC01606 (Homo sapiens): relations recorded in Comparative Toxicogenomics Database

LINC01606 is affected by Aflatoxin B2 alpha [PMID 30157460]; benzo[a]pyrene [PMID 30157460]; leflunomide [PMID 28988120].